MNXR164348: reaction in the MetaNetX namespace

Reaction: a holo-[L-tryptophyl-carrier protein] (MNXM1089767) + L-tryptophyl-5'-AMP (MNXM1100535) = O-[S-(L-tryptophyl)pantetheine-4'-phosphoryl]-L-serine residue (MNXM164540) + AMP (MNXM728294)
Mass and charge balanced.
Compounds:
- a holo-[L-tryptophyl-carrier protein] (MNXM1089767; metacycM:Holo-Tryptophyl-Carrier-Proteins), C14H25N3O8PS*2, charge -1, SMILES [*]N[C@@H](COP(=O)([O-])OCC(C)(C)[C@@H](O)C(=O)NCCC(=O)NCCS)C([*])=O
- L-tryptophyl-5'-AMP (MNXM1100535; chebi:144939), C21H23N7O8P, charge -1, SMILES NC1=NC=NC2=C1N=CN2[C@@H]1O[C@H](COP(=O)([O-])OC(=O)[C@@H](N)CC2=CNC3=C2C=CC=C3)[C@@H](O)[C@H]1O
- O-[S-(L-tryptophyl)pantetheine-4'-phosphoryl]-L-serine residue (MNXM164540; chebi:144956), C25H36N5O9PS*2, charge 0, SMILES [*]N[C@@H](COP(=O)([O-])OCC(C)(C)[C@@H](O)C(=O)NCCC(=O)NCCSC(=O)[C@@H]([NH3+])CC1=CNC2=C1C=CC=C2)C([*])=O
- AMP (MNXM728294; chebi:456215), C10H12N5O7P, charge -2, SMILES NC1=NC=NC2=C1N=CN2[C@@H]1O[C@H](COP(=O)([O-])[O-])[C@@H](O)[C@H]1O

The same reaction in each source database:
- MetaCyc RXN-19476: a holo-[L-tryptophyl-carrier protein] + (L-tryptophanyl)adenylate => an L-tryptophyl-[L-tryptophyl-carrier protein] + AMP + H+
